Glutamine metabolic pathway
Overview of glutamine metabolism in stromal components of the tumor microenvironment and potential anti-tumor therapies. Zizhuo Li, et al. Genes Dis. 2026 May;13(3). PMC12874426, F1

The glutamine metabolic pathway. Cells absorb glutamine from the matrix via the glutamine transporters SLC1A5 and SLC7A5, where GLS catalyzes the generation of Glu and NH4+ in the mitochondria. GDH catalyzes the conversion of Glu to α-KG, which enters the TCA cycle to support cellular energy and serves as an intermediate in amino acid and lipid synthesis. GOT1 and GOT2 facilitate the conversion between glutamate and α-KG. Furthermore, glutamate contributes to the formation of GSH, supporting cellular stability. Together with glucose metabolism, lipid metabolism, amino acid synthesis, and nucleotide synthesis, the glutamine metabolism pathway forms a tumor metabolic network, which is essential for tumor progression. GLS, glutaminase; GOT, glutamic-oxaloacetic transaminase; GSH, glutathione; GDH, glutamate dehydrogenase; Glu, Glutamic acid; Gln, glutamine; TCA, tricarboxylic acid; GLUT, glucose transporter; α-KG, α-ketoglutarate

Text mining of the figure suggests these Homo sapiens genes: SLC1A5, GLS, GOT1, GOT2
